MAL13 (SGD:S000003520)
GO-CAM causal activity model. Organism: Saccharomyces cerevisiae S288C.

Annotated activities:
- MAL13 has DNA-binding transcription factor activity [sequence similarity: PMID 10447589]
- MAL13 acts in carbohydrate metabolic process [mutant phenotype: PMID 3025617]
- MAL13 has zinc ion binding [automatically integrated combinatorial: PMID 30358795]
Other statements:
- MAL13 has no recorded location [no data found: GO_REF:0000015]